Disease: NAFLD
Species: Mus musculus
Database: PhosphoSitePlus disease-associated sites

Proteins with increased modification (2):
- Cebpa (CCAAT/enhancer binding protein alpha): S193-p increased; PMID 27373160
- Sirt1 (sirtuin 1): S164-p increased; PMID 28533219
